EC 3.6.3.55: tungstate-importing ATPase (BRENDA)
Reaction: ATP + H2O + tungstate[side 1] = ADP + phosphate + tungstate[side 2]
Class: Hydrolases > Acting on acid anhydrides > Acting on acid anhydrides to catalyse transmembrane movement of substances
Synonyms: afModBCA, Cj1540, hiMolBCA, ModA, More, PF0080, tungstate transporter, tungstate-specific ABC transporter, tungsten-specific transporter, TupA, TupABC, TupABC-like ultra-high affinity tungstate transporter, WptA, WtpA, WtpABC